A compound

[Properties]
  Formula: C24H20P
  Exact mass: 339.1303
  Mol weight: 339.3894

This compound is Tetraphenylphosphonium.
KEGG compound C11152

[Cross-references]
  CAS: 18198-39-5
  PubChem: 13334
  ChEBI: 44880
  PDB-CCD: P4P[PDBj]
  NIKKAJI: J70.209I
